Pathway figure: Complement activation pathways
Paper: Defective Complement Inhibitory Function Predisposes to Renal Disease. Anuja Java, et al. Annu Rev Med. ;64:307-324. PMC3941008, F1
Text mining of the figure suggests these Homo sapiens genes: C3, C2, FH

Caption: Complement activation pathways. (a) Activation of the classical, lectin, and alternative pathways results in the generation of C3 convertases that cleave C3 into C3b and C3a. C1 of the classical pathway and mannose-binding associated serine proteases (MASPs) of the lectin pathway cleave C4 and C2, and the resultant larger fragments then form the classical/lectin pathway C3 convertase. C3 is cleaved by C3 convertases into C3b, which deposits on the cell surface, and C3a, an anaphylatoxin, which recruits and activates effector cells. C3b may rapidly amplify through a positive feedback loop termed the C3b alternative pathway amplification loop. C3b may also trigger activation of C5 through the generation of the C5 convertases, which are composed of C3b attached to a C3 convertase. This structure alters the substrate specificity of the convertase to favor C5. C5 convertase cleaves C5 and results in the generation of C5a (an anaphylatoxin) and assembly of the membrane attack complex (MAC) beginning with C5b (plus C6, C7, C8 and many C9s). (b) The amplification or feedback loop of the alternative pathway. Factor H (FH), factor I (FI), and membrane cofactor protein (MCP) are the key regulators of the alternative pathway and interrupt the feedback loop. Excessive activation via this loop secondary to a decrease in regulatory activity or a gain of function in a component like FB or C3 predisposes to atypical hemolytic uremic syndrome. Also see . FI is a serine protease; in conjunction with a cofactor protein (FH or MCP), it cleaves C3b to iC3b, which cannot form a C3 convertase, i.e., the feedback loop cannot be engaged. C3bBbP is the alternative-pathway C3 convertase.
